3-methyladenine
Caenorhabditis elegans, Comparative Toxicogenomics Database, MeSH C025946

Effects on cell and tissue processes:
- 3-methyladenine inhibits the reaction [FZO-1 protein affects the reaction [arsenite results in decreased larval development]] (PMID 28602540)
- 3-methyladenine inhibits the reaction [ferulic acid inhibits the reaction [amyloid beta-protein (1-42) results in decreased locomotion involved in locomotory behavior]], in Muscles (PMID 33045309)
